Oxidative phosphorylation in Chlamydomonas reinhardtii
Subsystem of Chang2011_MetabolicNetworkReconstruction_ChlamydomonasReinhardtii (BioModels MODEL1106200000), a genome-scale metabolic model of Chlamydomonas reinhardtii. It holds 9 reactions and 49 genes.

1. F0F1-ATP synthase Complex V
   ADP [mitochondria] + 3 H+ [cytosol] + Phosphate [mitochondria] => ATP [mitochondria] + 2 H+ [mitochondria] + H2O [mitochondria]
   Genes: CRv4_Au5.s17.g7007.t1 and CRv4_Au5.s15.g5776.t1 and CRv4_Au5.s18.g7924.t1 and CRv4_Au5.s16.g6652.t1 and CRv4_Au5.s1.g1345.t1 and CRv4_Au5.s17.g7569.t1 and CRv4_Au5.s10.g65.t1 and CRv4_Au5.s1.g1960.t1 and (CRv4_Au5.s2.g9136.t1 or CRv4_Au5.s10.g33.t1) and (CRv4_Au5.s17.g7684.t1 or CRv4_Au5.s17.g7685.t1)

2. Inorganic diphosphatase, EC 3.6.1.1
   H2O + Diphosphate => 2 Phosphate  (chloroplast)
   Genes: CRv4_Au5.s10.g135.t1 or CRv4_Au5.s2.g9250.t1 or CRv4_Au5.s2.g9408.t1

3. inorganic pyrophosphatase, EC 3.6.1.1
   H2O + Diphosphate => 2 Phosphate  (mitochondria)
   Genes: CRv4_Au5.s10.g135.t1 or CRv4_Au5.s2.g9250.t1 or CRv4_Au5.s2.g9408.t1

4. NADH:ubiquinone oxidoreductase Complex I
   H+ + NADH + Ubiquinone => NAD+ + Ubiquinol  (mitochondria)
   Genes: CRv4_Au5.s33.g11431.t1 or CRv4_Au5.s5.g11988.t1 or (CRv4_Au5.s12.g2920.t1 and CRv4_Au5.s2.g9603.t1 and CRv4_Au5.s22.g9803.t1 and CRv4_Au5.s6.g12740.t1 and CRv4_Au5.s8.g15041.t1 and CRv4_Au5.s10.g647.t1 and CRv4_Au5.s10.g104.t1 and CRv4_Au5.s12.g3008.t1 and CRv4_Au5.s7.g13986.t1 and CRv4_Au5.s7.g14116.t1 and CRv4_Au5.s10.g337.t1 and CRv4_Au5.s13.g4441.t1 and CRv4_Au5.s12.g4170.t1 and CRv4_Au5.s16.g6352.t1 and CRv4_Au5.s13.g5015.t1 and CRv4_Au5.s12.g3782.t1 and CRv4_Au5.s1.g2188.t1 and CRv4_Au5.s12.g3297.t1 and (CRv4_Au5.s6.g13274.t1 or CRv4_Au5.s9.g15788.t1))

5. succinate dehydrogenase (ubiquinone)
   Ubiquinone + Succinate <=> Fumarate + Ubiquinol  (mitochondria)
   Genes: CRv4_Au5.s14.g5444.t1 and CRv4_Au5.s6.g12681.t1

6. succinate dehydrogenase Complex II
   FAD + Succinate => FADH2 + Fumarate  (mitochondria)
   Genes: CRv4_Au5.s1.g1377.t1

7. Cytochrome c peroxidase, mitochondrial
   2 Ferrocytochrome c + Hydrogen peroxide => 2 Ferricytochrome c + 2 H2O  (mitochondria)
   Genes: (CRv4_Au5.s2.g9589.t1 and CRv4_Au5.s12.g3518.t1) or (CRv4_Au5.s2.g9589.t1 and CRv4_Au5.s15.g5828.t1)

8. ubiquinol-cytochrome c oxidoreductase Complex III
   2 Ferricytochrome c [mitochondria] + 2 H+ [mitochondria] + Ubiquinol [mitochondria] => 2 Ferrocytochrome c [mitochondria] + 4 H+ [cytosol] + Ubiquinone [mitochondria]
   Genes: (CRv4_Au5.s1.g2006.t1 and CRv4_Au5.s6.g12650.t1 and CRv4_Au5.s12.g3518.t1) or (CRv4_Au5.s1.g2006.t1 and CRv4_Au5.s6.g12650.t1 and CRv4_Au5.s15.g5828.t1)

9. cytochrome c oxidase Complex IV
   4 Ferrocytochrome c [mitochondria] + 8 H+ [mitochondria] + O2 [mitochondria] => 4 Ferricytochrome c [mitochondria] + 4 H+ [cytosol] + 2 H2O [mitochondria]
   Genes: (CRv4_Au5.s3.g10243.t1 and CRv4_Au5.s1.g1958.t1 and CRv4_Au5.s4.g11710.t1 and CRv4_Au5.s6.g13482.t1 and CRv4_Au5.s12.g3518.t1) or (CRv4_Au5.s3.g10243.t1 and CRv4_Au5.s1.g1958.t1 and CRv4_Au5.s4.g11710.t1 and CRv4_Au5.s6.g13482.t1 and CRv4_Au5.s15.g5828.t1)